Organism: Homo sapiens
Modification: demethylation

Substrates and sites (the sources may list a subunit or partner of the modifying enzyme):
H3C3: Lys28 [SIGNOR; PMID 24561908]

Enzyme: KDM6A
Protein name: Lysine-specific demethylase 6A